Possible Homo sapiens genes, matched automatically to the figure's text: NRG1, EPHB2, MAPK1, MAPK3, NTRK3, JUN, NOTCH1, NOTCH2, NOTCH3, NOTCH4, EGR2

Caption: Crosstalk between ERK signaling pathway and other myelination regulators. The ERK signaling pathway may interact with other pathways that control myelination. C-Jun has been recognized as a negative regulator of myelination. Notch signaling, via its intracellular domain (NICD), also functions as a negative regulator of myelination. Strong upregulation of c-Jun and the Notch ligand jagged-1 occurs in Schwann cells after Raf fstimulation, indicating that c-Jun and Notch pathway are downstream of the ERK signaling pathway. C-Jun and Notch pathway inhibit Schwann cell differentiation and myelination by interfering with Krox20 activity, thus repressing peripheral myelination transcription such as periaxin and P0
Paper: Roles of ERK signaling pathway in regulating myelination of the peripheral nervous system. Di Liu, et al. Front Mol Neurosci. 2025;18(NA). PMC12202337, F4
Pathway figure: Crosstalk between ERK signaling pathway and other myelination regulators
